# Chaparrolide
KEGG compound C08758

[Properties]
* Formula: C20H30O6
* Exact mass: 366.2042
* Mol weight: 366.45

[Classification]
* Phytochemical compounds > Terpenoids > Triterpenoids (C30) > Dammarenes

[Cross-references]
* CAS: 33512-38-8
* PubChem: 10951
* KNApSAcK: C00003708
* NIKKAJI: J34.297A
